Pathway figure: Whole-Transcriptome Analysis Reveals Long Noncoding RNAs Involved in Female Floral Development of Hickory (Carya cathayensis Sarg.)
Paper: Whole-Transcriptome Analysis Reveals Long Noncoding RNAs Involved in Female Floral Development of Hickory (Carya cathayensis Sarg.). Caiyun Li, et al. Front Genet. 2022;13:910488. PMC9130753, F7

Caption: Analysis of lncRNAs involved in the abscisic acid and jasmonic acid signaling transduction pathways of hickory female flower buds. Heat maps in the boxes showed the expression level of lncRNAs (lncRNA identifier) and the target genes (CCA identifier) of these lncRNAs. In the Carotenoid biosynthesis pathway, the secretion of Abscisic acid promoted the expression of PYL, which in turn inhibited the expression of SnRK2, which was positively correlated with the expression of ABF. All three genes were regulated by lncRNA cis-acting, thereby affecting Stomatal closure and seed dormancy. In the α-Linolenic acid metabolism pathway, the production of JA-ile from jasmonic acid was affected by JAR1, which was also regulated by lncRNA in cis-acting. CCA, Carya cathayensis; ABF, ABRE-binding factor; JAR1, JASMONATE RESISTANT 1; PYL, Pyrabactin resistance-like; SnRK2, SNF1-related protein kinase 2.
